Pathway figure: Structures and abbreviated names for metabolites in the D2HN melanin biosynthetic pathway and related shunt pathways in W
Paper: New Biosynthetic Step in the Melanin Pathway of Wangiella (Exophiala) dermatitidis: Evidence for 2-Acetyl-1,3,6,8-Tetrahydroxynaphthalene as a Novel Precursor . Michael H. Wheeler, et al. Eukaryot Cell. 2008 Oct;7(10):1699-1711. PMC2568069, F1

Caption: Structures and abbreviated names for metabolites in the D2HN melanin biosynthetic pathway and related shunt pathways in W. dermatitidis. Previously, T4HN was believed to be made directly from acetyl-CoA and malonyl-CoA; however, the present study shows that T4HN is a deacetylation product of AT4HN, which is made via a WdPks1p enzyme from malonyl-CoA and acetyl-CoA or possibly malonyl-CoA only (). The metabolites shown in the two rectangles with dashed lines have not previously been reported for W. dermatitidis or other brown/black fungi; however, YWA1 is a known melanin precursor in A. nidulans and A. fumigatus. The reactions that metabolize T4HN to D2HN and then melanin have been reported for Verticillium dahliae, Magnaporthe grisea, and other fungi (, ), as well as for W. dermatitidis (, , ). Reaction types are indicated as follows: (−Ac), deacetylation; (O), oxidation; (H), reduction; and −H2O, dehydration. Tricyclazole (Tr) specifically inhibits the pathway at the sites indicated. The proposed intermediates in brackets are extremely unstable and have not been isolated from fungi. Other abbreviations: 3AF, 3-acetylflaviolin; T3HN, 1,3,8-trihydroxynaphthalene; 4-HS, 4-hydroxyscytalone; 5-HS, 5-hydroxyscytalone; 2-HJ, 2-hydroxyjuglone; 3-HJ, 3-hydroxyjuglone; 4,8-DHT, 4,8-dihydroxytetralone; 3,4,8-THT, 3,4,8-trihydroxytetralone; YWA1, 2,3-dihydro-2,5,6,8-tetrahydroxy-2-methyl-4H-naphtho[2,3-b]pyran-4-one.
